MNXR202426: reaction in the MetaNetX namespace

Reaction: 2 PMF (MNXM01) [side 1] + carnosine (MNXM726951) [side 1] = 2 PMF (MNXM01) [side 2] + carnosine (MNXM726951) [side 2]
Mass and charge balanced. Transport between compartments.
Compounds:
- PMF (MNXM01; mnx:PMF), H, charge 1, SMILES [H+]
- carnosine (MNXM726951; chebi:57485), C9H14N4O3, charge 0, SMILES [NH3+]CCC(=O)N[C@@H](CC1=CNC=N1)C(=O)[O-]

The same reaction in each source database:
- Rhea 76191: carnosine(out) + 2 H(+)(out) = carnosine(in) + 2 H(+)(in)
